L-Urobilinogen (cpd03429) in ModelSEED biochemistry

formula C33H46N4O6, charge -2, mass 594.0; SMILES CCC1C(=O)NC(Cc2[nH]c(Cc3[nH]c(CC4NC(=O)C(C)C4CC)c(C)c3CCC(=O)[O-])c(CCC(=O)[O-])c2C)C1C; InChIKey VKGRRZVYCXLHII-UHFFFAOYSA-L

Synonyms: L-Stercobilinogen; Stercobilinogen

KEGG C05789

Consumed in:
- O2 + 2 L-Urobilinogen => 2 H2O + 2 L-Urobilin (rxn04149)
- L-Urobilinogen => 4 H+ + Urobilinogen (rxn04151)